Pathway: AMP biosynthesis via de novo pathway
Organism: Streptomyces avermitilis (strain ATCC 31267 / DSM 46492 / JCM 5070 / NBRC 14893 / NCIMB 12804 / NRRL 8165 / MA-4680)

Class: Purine metabolism

Sub-pathway: AMP from IMP
Step 1 of 2: Adenylosuccinate synthetase, gene purA (SAV_4547), UniProt Q82ER6, EC 6.3.4.4
  IMP + L-aspartate + GTP = N(6)-(1,2-dicarboxyethyl)-AMP + GDP + phosphate + 2 H(+) [RHEA:15753]
  Cofactors: Mg(2+)
  Location: Cytoplasm
  Evidence for the pathway: by sequence model
